Amino acid transport across the plasma membrane
Signed pathway graph from Reactome. Organism: Homo sapiens.
Genes (29): SLC16A10, SLC36A1, SLC36A2, SLC38A1, SLC38A2, SLC38A3, SLC38A4, SLC38A5, SLC3A1, SLC3A2, SLC43A1, SLC43A2, SLC6A12, SLC6A14, SLC6A15, SLC6A18, SLC6A19, SLC6A20, SLC6A6, SLC7A1, SLC7A10, SLC7A11, SLC7A2, SLC7A3, SLC7A5, SLC7A6, SLC7A7, SLC7A8, SLC7A9

SLC16A10 activates or gives rise to (+) L-Tyrosine
SLC36A1 activates or gives rise to (+) Glycine
SLC36A2 activates or gives rise to (+) Glycine
SLC38A1 activates or gives rise to (+) L-Serine
SLC38A2 activates or gives rise to (+) Glycine
SLC38A4 activates or gives rise to (+) L-Lysine
SLC38A5 activates or gives rise to (+) H+
SLC43A1 activates or gives rise to (+) L-Valine
SLC43A2 activates or gives rise to (+) L-Valine
SLC6A14 activates or gives rise to (+) Na+
SLC6A15 activates or gives rise to (+) L-Valine
SLC6A18 activates or gives rise to (+) Gly
SLC6A19 activates or gives rise to (+) Na+
SLC6A20 activates or gives rise to (+) L-Proline
SLC6A6 activates or gives rise to (+) taurine
SLC7A1 activates or gives rise to (+) L-Lysine
SLC7A10:SLC3A2 heterodimer activates or gives rise to (+) Glycine
SLC7A11:SLC3A2 heterodimer activates or gives rise to (+) L-Glutamate
SLC7A2 activates or gives rise to (+) L-arginine
SLC7A3 activates or gives rise to (+) L-Lysine
SLC7A5:SLC3A2 heterodimer activates or gives rise to (+) L-Valine
SLC7A6:SLC3A2 heterodimer activates or gives rise to (+) L-arginine
SLC7A7:SLC3A2 heterodimer activates or gives rise to (+) L-arginine
SLC7A8:SLC3A2 heterodimer activates or gives rise to (+) Glycine
SLC7A9:SLC3A1 heterodimer activates or gives rise to (+) L-Leucine
UniProt:P48065 SLC6A12 activates or gives rise to (+) Chloride
UniProt:P52569-1 SLC7A2 activates or gives rise to (+) L-Lysine
UniProt:Q99624 SLC38A3 activates or gives rise to (+) L-Alanine
L-Cysteine activates or gives rise to (+) L-Cysteine; L-Glutamate
L-Glutamate activates or gives rise to (+) L-Cysteine; L-Glutamate
L-Lysine activates or gives rise to (+) L-Lysine; L-Leucine
L-Proline activates or gives rise to (+) Na+
L-Serine activates or gives rise to (+) Na+
L-Valine activates or gives rise to (+) Na+
L-Leucine activates or gives rise to (+) L-Lysine; L-Leucine; Na+; L-arginine
L-arginine activates or gives rise to (+) L-arginine; L-Leucine; Na+
GABA activates or gives rise to (+) GABA; Na+; Chloride
L-Alanine activates or gives rise to (+) H+; Na+
H+ activates or gives rise to (+) L-Alanine; Na+; Glycine; H+
Glycine activates or gives rise to (+) Chloride; Na+; Glycine; H+
Na+ activates or gives rise to (+) L-Valine; L-Proline; L-Serine; L-Alanine; Glycine; H+; taurine; L-Leucine; L-arginine; GABA; Na+; Chloride
Chloride activates or gives rise to (+) Glycine; taurine; GABA; Na+; Chloride
taurine activates or gives rise to (+) Na+; Chloride